MNXR101834: Beta-N-acetylhexosaminidase, lysosomal

Reaction: Chondroitin sulfate E (GalNAc4,6diS-GlcA), degradation product 2 + H2O = N-acetyl-D-galactosamine + Chondroitin sulfate E (GalNAc4,6diS-GlcA), degradation product 3
Not balanced or not checked.

The same reaction in each source database:
- BiGG NACHEX8ly (Beta-N-acetylhexosaminidase, lysosomal): N-Acetyl-D-galactosamine + Chondroitin sulfate E (GalNAc4,6diS-GlcA), degradation product 3 = Chondroitin sulfate E (GalNAc4,6diS-GlcA), degradation product 2 + H2O H2O
